BAI3: innate immunity interactions
Curated in InnateDB. Organism: Homo sapiens.

- SNTA1 physically interacts with BAI3 (physical interaction). peptide array, PMID 15123239; unspecified method, PMID 15123239